Target: IQCK
Organism: Homo sapiens
Identifier: Q8N0W5
Protein name: IQ domain-containing protein K

Regulation collected from pathway and interaction resources:
1. AR (Androgen receptor) regulates transcription of IQCK [HTRIdb; PMID 20610535]
2. FOXP3 (Forkhead box protein P3) regulates transcription of IQCK [HTRIdb; PMID 20554955]
3. Transcription factors without a cited paper, each regulates transcription of IQCK: E2F1 [PAZAR, RegNetwork, TRED, DoRothEA confidence A]

Intercellular roles and location: intracellular, transmembrane